MNXR207081: reaction in the MetaNetX namespace

Reaction: trans-vaccenic acid + cholesterol = (11E-octadecenoyl)-cholesterol + H2O
Mass and charge balanced.
Compounds:
- trans-vaccenic acid (MNXM1372018; chebi:28727), C18H34O2, charge 0, SMILES CCCCCC/C=C/CCCCCCCCCC(=O)O
- cholesterol (MNXM726122; chebi:16113), C27H46O, charge 0, SMILES CC(C)CCC[C@@H](C)[C@H]1CC[C@H]2[C@@H]3CC=C4C[C@@H](O)CC[C@]4(C)[C@H]3CC[C@]12C
- (11E-octadecenoyl)-cholesterol (MNXM169520; chebi:234184), C45H78O2, charge 0, SMILES CCCCCC/C=C/CCCCCCCCCC(=O)O[C@H]1CC[C@@]2(C)C(=CC[C@H]3[C@@H]4CC[C@H]([C@H](C)CCCC(C)C)[C@@]4(C)CC[C@@H]32)C1
- H2O (WATER; mnx:WATER), H2O, charge 0, SMILES [H]O[H]

The same reaction in each source database:
- VMH XOLEST181CEH: Water + 1-Vaccenoyl-Cholesterol, Cholesterol-Ester (18:1, Delta 11) => h + cholesterol + trans-vaccenate
